Data on one enzyme class from the literature (BRENDA)
Reaction: ATP + D-erythrulose = ADP + D-erythrulose 4-phosphate
Natural substrates and products in Mycolicibacterium smegmatis: ATP + D-erythrulose -> ADP + D-erythrulose 4-phosphate (the enzyme participates in the degradation of erythritol and D-threitol) [Huang 2015]
Substrates and products in Mycolicibacterium smegmatis: ATP + D-erythrulose -> ADP + D-erythrulose 4-phosphate [Huang 2015]; ATP + dihydroxyacetone -> ADP + ? (catalytic efficiency is about 3500fold lower compared to D-erythrulose) [Huang 2015]; ATP + L-erythrulose -> ADP + L-erythrulose 4-phosphate (catalytic efficiency is about 3000fold lower compared to D-erythrulose) [Huang 2015]
KM in Mycolicibacterium smegmatis: 0.0046 mM for D-erythrulose (pH and temperature not specified in the publication) [Huang 2015]; 0.339 mM for dihydroxyacetone (pH and temperature not specified in the publication) [Huang 2015]; 0.396 mM for D-erythrulose (pH and temperature not specified in the publication) [Huang 2015]
kcat in Mycolicibacterium smegmatis: 0.063 s-1 for dihydroxyacetone (pH and temperature not specified in the publication) [Huang 2015]; 0.091 s-1 for D-erythrulose (pH and temperature not specified in the publication) [Huang 2015]; 2.88 s-1 for D-erythrulose (pH and temperature not specified in the publication) [Huang 2015]
kcat/KM in Mycolicibacterium smegmatis: 0.186 mM-1 s-1 for dihydroxyacetone (pH and temperature not specified in the publication) [Huang 2015]; 0.23 mM-1 s-1 for D-erythrulose (pH and temperature not specified in the publication) [Huang 2015]; 626 mM-1 s-1 for D-erythrulose (pH and temperature not specified in the publication) [Huang 2015]
Function in Mycolicibacterium smegmatis: metabolism (the enzyme participates in the degradation of erythritol and D-threitol) [Huang 2015]

Enzyme: EC 2.7.1.210: D-erythrulose 4-kinase.
Class: Transferases > Transferring phosphorus-containing groups > Phosphotransferases with an alcohol group as acceptor
Synonyms: derK
MetaCyc pathways: D-threitol degradation; erythritol degradation II
Protein in Mycolicibacterium smegmatis: derK (A0QXE4) [Huang 2015]
Names used in Mycolicibacterium smegmatis: derK [Huang 2015]

References:
[Huang 2015] Huang, H.; Carter, M.S.; Vetting, M.W.; Al-Obaidi, N.; Patskovsky, Y.; Almo, S.C.; Gerlt, J.A. A general strategy for the discovery of metabolic pathways: D-threitol, L-threitol, and erythritol utilization in Mycobacterium smegmatis (2015), J. Am. Chem. Soc., 137, 14570-14573.